Reaction: NADH (MNXM10) = 2 NAD(+) (MNXM8)
Not balanced or not checked.

The same reaction in each source database:
- ModelSEED: 2 NAD = NADH + H+

Names: mycothiol:NAD(P)+ oxidoreductase; mycothione reductase
EC numbers: 1.8.1.15 (mycothione reductase)
Source identifiers: ModelSEED rxn07095
MetaNetX MNXR135492
